Kyoto Encyclopedia of Genes and Genomes (KEGG) pathway analysis.A KEGG pathway analysis revealed 15 substantially enriched pathways corresponding to transcripts dysregulated after spinal cord injury (SCI)
Expression of long non-coding RNAs in complete transection spinal cord injury: a transcriptomic analysis. Lu Ding, et al. Neural Regen Res. 2020 Aug;15(8):1560-1567. PMC7059563, F4

Kyoto Encyclopedia of Genes and Genomes (KEGG) pathway analysis.A KEGG pathway analysis revealed 15 substantially enriched pathways corresponding to transcripts dysregulated after spinal cord injury (SCI). The tumor necrosis factor (TNF) signaling pathway was one of the most enriched networks correlated with SCI rats. Genes in red boxes were differentially expressed genes. AP- 1: AP-1 transcription factor subunit; c/EBPβ: CCAAT/enhancer binding protein β; CcL2: C-C motif chemokine ligand 2; c-Jun: c-Jun proto- oncogene; CREB: cAMP-response element binding protein; Cx3cL1: C-X3-C motif chemokine ligand 1; CxcL: C-X-C motif chemokine ligand; Fos: Fos proto-oncogene; Icam1: intercelluar adhesion molecule-1; IkBα: I-kappa-B-α; Jun: Jun proto-oncogene; JunB: JunB proto-oncogene; Mmp4: metalloproteinase-4; Nfkbia: nuclear factor-kappa-B inhibitor alpha; Socs3: suppressor of cytokine signaling-3; TNFR1: tumor necrosis factor receptor 1; TNFR2: tumor necrosis factor receptor 2; Vcam1: vascular cell adhesion molecule-1.

Automatic matches of the figure's words to Homo sapiens gene names (unchecked): TNF, CASP3, LIF, IL6, TRADD
